A KEGG ortholog group

Reactions catalysed
Citronellyl-CoA + Acceptor <=> Geranoyl-CoA + Reduced acceptor (R08089)

Pathways
Pinene, camphor and geraniol degradation (map00907)
Microbial metabolism in diverse environments (map01120)

Name of this ortholog: citronellyl-CoA dehydrogenase
KEGG ortholog K11731
Symbol: atuD
EC: 1.3.99.-

Genes in model organisms
Caenorhabditis elegans (nematode): acdh-6, acdh-5
Danio rerio (zebrafish): zgc:85777
Pseudomonas aeruginosa PAO1: atuD

Cross-references
COG: COG1960
GO: 0034824

References
Forster-Fromme K et al. Biochemical characterization of AtuD from Pseudomonas aeruginosa, the first member of a new subgroup of acyl-CoA dehydrogenases with specificity for citronellyl-CoA. Microbiology 154:789-96 (2008) PMID:18310025 [P.aeruginosa]
